EC 1.7.1.13: preQ1 synthase (BRENDA)
Synonyms: 7-aminomethyl-7-carbaguanine:NADP+ oxidoreductase, 7-cyano-7-deazaguanine reductase, nitrile reductase, preQ0 reductase, preQ0oxidoreductase, QueF, queuine synthase, YkvM
KEGG pathways: Folate biosynthesis
MetaCyc pathways: queuosine biosynthesis I (de novo)

Protein in Escherichia coli: studied in [Okada 1978, Noguchi 1978, Jung 2016]; BL21 (DE3) [van Lanen 2005]; queF (Q46920) [Wilding 2013, Moeller 2013, Gjonaj 2016, Jung 2019, Jung 2018]
Natural substrates and products in Escherichia coli: 7-cyano-7-deazaguanine + 2 NADPH + 2 H+ -> queuine + 2 NADP+ (late step in biosynthesis of the modified tRNA nucleoside queuosine) [van Lanen 2005]; 2-amino-5-cyanopyrrolo[2,3-d]pyrimidin-4-one + 2 NADPH + 2 H+ -> 2-amino-5-amino-methyl-pyrrolo[2,3-d]pyrimidin-4-one + 2 NADP+ (natural substrate) [Wilding 2013]; 7-cyano-7-deazaguanine + 2 NADPH + 2 H+; comment, then products: i.e. preQ0 7-aminomethyl-7-deazaguanine + 2 NADP+ [Jung 2019, Jung 2018]
Substrates and products in Escherichia coli: 7-cyano-7-deazaguanine + 2 NADPH + 2 H+ -> queuine + 2 NADP+ [Okada 1978, Noguchi 1978]; 2-amino-5-cyanopyrrolo[2,3-d]pyrimidine + 2 NADPH + 2 H+ -> 2-amino-5-amino-methyl-pyrrolo[2,3-d]pyrimidine + 2 NADP+ (analogue of natural substrate, poor substrate) [Wilding 2013]; 5-cyanopyrrolo[2,3-d]pyrimidin-4-one + 2 NADPH + 2 H+ -> 5-amino-methyl-pyrrolo[2,3-d]pyrimidin-4-one + 2 NADP+ (analogue of natural substrate) [Wilding 2013]; 7-cyano-7-deazaguanine + NADPH + H+ -> queuine + NADP+ + H+ [Moeller 2013]; no substrates: acetonitrile, benzonitrile and benzylcyanide [Moeller 2013]; 7-cyano-7-carbaguanine + 2 NADPH + 2 H+ -> 7-aminomethyl-7-carbaguanine + 2 NADP+ [Gjonaj 2016, Jung 2016]; during catalysis each active site of the dimeric enzyme binds one substrate molecule. NADPH binds independent of the substrate. The PreQ0 binding pocket of the active site is not involved in the binding of NADPH [Gjonaj 2016]; 7-cyano-7-carba-2-deaminoguanine + 2 NADPH + 2 H+ -> 7-aminomethyl-7-carba-2-deaminoguanine + 2 NADP+ [Jung 2016]; QueF binds substrate preQ0 in a strongly exothermic process (DeltaH 80.3 kJ/mol) whereby the thioimide adduct is formed with half-of-the-sites reactivity in the homodimeric enzyme. Both steps of preQ0 reduction involve transfer of the 4-pro-R-hydrogen from NADPH. They proceed about 4-7fold more slowly than trapping of the enzyme-bound preQ0 as covalent thioimide and are mainly rate-limiting for the enzyme's kcat [Jung 2016]; 7-cyano-7-deazaguanine + 2 NADPH + 2 H+ i.e. preQ0; products: 7-aminomethyl-7-deazaguanine + 2 NADP+ [Jung 2019, Jung 2018]
Cofactors in Escherichia coli: NADPH [van Lanen 2005, Gjonaj 2016, Jung 2016]
Inhibitors (-) in Escherichia coli: 7-formyl-7-deazaguanine (carbonyl analogue of the imine intermediate, recognized by QueF as weak ligand for binding but not as substrate for reduction or oxidation) [Jung 2016]
KM in Escherichia coli: 0.036 mM for NADPH [van Lanen 2005]; 0.006 mM for NADPH (wild-type, pH 7.5, 25°C) [Wilding 2013]; 0.0061 mM for 2-amino-5-cyanopyrrolo[2,3-d]pyrimidin-4-one (wild-type, pH 7.5, 25°C) [Wilding 2013]; 0.176 mM for 5-cyanopyrrolo[2,3-d]pyrimidin-4-one (wild-type, pH 7.5, 25°C) [Wilding 2013]; 0.0002 mM for NADPH (or below, pH 7.0, 37°C) [Moeller 2013]; 0.0015 mM for 7-cyano-7-deazaguanine (or below, pH 7.0, 37°C) [Moeller 2013]; 0.001 mM for 7-cyano-7-carbaguanine (below 1 microM, pH 7.5, 25°C) [Jung 2016]; 0.0078 mM for NADPH (pH 7.5, 25°C) [Jung 2016]; 0.05 mM for 7-cyano-7-carba-2-deaminoguanine (pH 7.5, 25°C) [Jung 2016]
kcat in Escherichia coli: 0.01 s-1 for NADPH [van Lanen 2005]; 0.05 s-1 for 5-cyanopyrrolo[2,3-d]pyrimidin-4-one (wild-type, pH 7.5, 25°C) [Wilding 2013]; 0.11 s-1 for 2-amino-5-cyanopyrrolo[2,3-d]pyrimidin-4-one (wild-type, pH 7.5, 25°C) [Wilding 2013]; 0.142 s-1 for NADPH (wild-type, pH 7.5, 25°C) [Wilding 2013]; 0.0033 s-1 for NADPH (pH 7.0, 37°C) [Moeller 2013]; 0.127 s-1 for 7-cyano-7-deazaguanine (pH 7.0, 37°C) [Moeller 2013]; 0.12 s-1 for 7-cyano-7-carbaguanine (pH 7.5, 25°C) [Jung 2016]; 0.14 s-1 for 7-cyano-7-carba-2-deaminoguanine (pH 7.5, 25°C) [Jung 2016]
Specific activity in Escherichia coli: 3 µmol/min/mg (substrate 5-cyanopyrrolo[2,3-d]pyrimidin-4-one, mutant E230Q, pH 7.5, 25°C) [Wilding 2013]; 3.8 µmol/min/mg (substrate 5-cyanopyrrolo[2,3-d]pyrimidin-4-one, mutant S90A, pH 7.5, 25°C) [Wilding 2013]; 4.4 µmol/min/mg (substrate 2-amino-5-cyanopyrrolo[2,3-d]pyrimidin-4-one, mutant E230Q, pH 7.5, 25°C) [Wilding 2013]; 8.7 µmol/min/mg (substrate 5-cyanopyrrolo[2,3-d]pyrimidin-4-one, mutant F228W, pH 7.5, 25°C) [Wilding 2013]; 10.8 µmol/min/mg (substrate 2-amino-5-cyanopyrrolo[2,3-d]pyrimidin-4-one, mutant F228W, pH 7.5, 25°C) [Wilding 2013]; 12.9 µmol/min/mg (substrate 2-amino-5-cyanopyrrolo[2,3-d]pyrimidin-4-one, mutant S90A, pH 7.5, 25°C) [Wilding 2013]; 14.3 µmol/min/mg (substrate 5-cyanopyrrolo[2,3-d]pyrimidin-4-one, mutant H229A, pH 7.5, 25°C) [Wilding 2013]; 17.9 µmol/min/mg (substrate 2-amino-5-cyanopyrrolo[2,3-d]pyrimidin-4-one, mutant H229A, pH 7.5, 25°C) [Wilding 2013]; 90 µmol/min/mg (substrate 5-cyanopyrrolo[2,3-d]pyrimidin-4-one, wild-type, pH 7.5, 25°C) [Wilding 2013]; 117 µmol/min/mg (substrate 2-amino-5-cyanopyrrolo[2,3-d]pyrimidin-4-one, wild-type, pH 7.5, 25°C) [Wilding 2013]
Variants in Escherichia coli: C190A (complete loss of activity) [Wilding 2013]; D197N (complete loss of activity) [Wilding 2013]; E230Q (about 4% of wild-type activity for natural substrate 2-amino-5-cyanopyrrolo[2,3-d]pyrimidin-4-one) [Wilding 2013]; F228W (about 8% of wild-type activity for natural substrate 2-amino-5-cyanopyrrolo[2,3-d]pyrimidin-4-one) [Wilding 2013]; H229A (about 15% of wild-type activity for natural substrate 2-amino-5-cyanopyrrolo[2,3-d]pyrimidin-4-one) [Wilding 2013]; Q89A (poor activity) [Wilding 2013]; Q89L (poor activity) [Wilding 2013]; S90A (about 10% of wild-type activity for natural substrate 2-amino-5-cyanopyrrolo[2,3-d]pyrimidin-4-one) [Wilding 2013]; C190A (mutation in catalytic residue, no evidence of covalent binding of substrate preQ0. Mutant displays proton uptake) [Jung 2016]; C190A the mutation annihilates preQ0 covalent binding and largely disrupts the nitrile-to-amine reductase activity [Jung 2019]; C190S the mutation annihilates preQ0 covalent binding and largely disrupts the nitrile-to-amine reductase activity [Jung 2019]; D197A the variant does not take up protons in conjunction with preQ0 binding [Jung 2019]; D197H the variant recovers proton uptake to a level almost analogous to that seen with the wildtype enzyme [Jung 2019]; H229A the variant readily forms the thioimidate adduct and is 24fold less active for preQ0 reduction than wild type enzyme [Jung 2019]; E89A the variant performs primarily (more than 90%) a two-electron reduction of 7-cyano-7-deazaguanine (preQ0), releasing hydrolyzed imine (7-formyl-7-deazaguanine) as the product [Jung 2018]; E89L the variant performs primarily (more than 90%) a two-electron reduction of 7-cyano-7-deazaguanine (preQ0), releasing hydrolyzed imine (7-formyl-7-deazaguanine) as the product [Jung 2018]; F228A the variant performs primarily (more than 90%) a two-electron reduction of 7-cyano-7-deazaguanine (preQ0), releasing hydrolyzed imine (7-formyl-7-deazaguanine) as the product [Jung 2018]; I192A the 7-cyano-7-deazaguanine (preQ0) reduction by the mutant gives 7-aminomethyl-7-deazaguanine (preQ1) and 7-formyl-7-deazaguanine at a 1:1 ratio [Jung 2018]; L191A the 7-cyano-7-deazaguanine (preQ0) reduction by the mutant gives 7-aminomethyl-7-deazaguanine (preQ1) and 7-formyl-7-deazaguanine at a 4:1 ratio [Jung 2018]
Subunits in Escherichia coli: dimer (mass spectroscopy) [Gjonaj 2016]; homodimer 2 * 71772, calculated from amino acid sequence [Jung 2018]
pH optimum in Escherichia coli: 7 (Tris-buffer) [Moeller 2013]
Temperature optimum in Escherichia coli: 37 °C [Moeller 2013]
pH stability in Escherichia coli: 7 (4 h, no loss of activity) [Moeller 2013]; 9 (4 h, 80% residual activity) [Moeller 2013]
Thermal stability in Escherichia coli: 37 °C (half-life 28.2) [Moeller 2013]; 40 °C (half-life 12.8) [Moeller 2013]; 45 °C (half-life 2.8) [Moeller 2013]
Storage in Escherichia coli: -70°C, 1 year, 1% residual activity [Wilding 2013]
Crystal structure in Escherichia coli: construction of homology model and docking studies of natural and non-natural substrates. Residues C190 and D197 play an essential role in the catalytic mechanism [Wilding 2013]
Cloning in Escherichia coli: overproduction in Escherichia coli [van Lanen 2005]; expressed in Escherichia coli BL21(DE3) cells Escherichia coli [Jung 2019, Jung 2018]
Purification in Escherichia coli: immobilized metal ion affinity column chromatography and gel filtration [Jung 2019]
Names used in Escherichia coli: QueF [van Lanen 2005, Wilding 2013, Moeller 2013, Jung 2019, Jung 2018]

Protein in Pectobacterium carotovorum subsp. carotovorum: queF (C6DAH4) [Li 2016]
Substrates and products in Pectobacterium carotovorum subsp. carotovorum: 7-cyano-7-carbaguanine + 2 NADPH + 2 H+ -> 7-aminomethyl-7-carbaguanine + 2 NADP+ [Li 2016]; enzyme is highly specific for substrate preQ0 [Li 2016]
Cofactors in Pectobacterium carotovorum subsp. carotovorum: NADPH [Li 2016]
Metals and ions in Pectobacterium carotovorum subsp. carotovorum: Cu2+ (0.01 mM, 82% residual activity) [Li 2016]; Fe3+ (0.01 mM, 92% residual activity) [Li 2016]; Ni2+ (0.01 mM, 77% residual activity) [Li 2016]; Zn2+ (0.01 mM, 13.5% residual activity) [Li 2016]
Inhibitors (-) in Pectobacterium carotovorum subsp. carotovorum: EDTA (0.1 mM, 89% residual activity) [Li 2016]
KM in Pectobacterium carotovorum subsp. carotovorum: 0.00025 mM for 7-cyano-7-carbaguanine (below 0.25 microM, pH 7.4, 30°C) [Li 2016]; 0.229 mM for NADPH (pH 7.4, 30°C) [Li 2016]
kcat in Pectobacterium carotovorum subsp. carotovorum: 0.024 s-1 for 7-cyano-7-carbaguanine (pH 7.4, 30°C) [Li 2016]; 0.025 s-1 for NADPH (pH 7.4, 30°C) [Li 2016]
Subunits in Pectobacterium carotovorum subsp. carotovorum: dimer (2 * 32000, SDS-PAGE) [Li 2016]
Molecular weight in Pectobacterium carotovorum subsp. carotovorum: 62000 Da (gel filtration) [Li 2016]
pH optimum in Pectobacterium carotovorum subsp. carotovorum: 7.4 [Li 2016]
pH range in Pectobacterium carotovorum subsp. carotovorum: 6.5-8 (more than 60% of maximum activity) [Li 2016]
Temperature optimum in Pectobacterium carotovorum subsp. carotovorum: 40 °C [Li 2016]
Temperature range in Pectobacterium carotovorum subsp. carotovorum: 50 °C (more than 90% of maximum activity) [Li 2016]
Thermal stability in Pectobacterium carotovorum subsp. carotovorum: 30 °C (half-life 47.2 h) [Li 2016]; 40 °C (half-life 13.6 h) [Li 2016]; 50 °C (half-life 3.9 h) [Li 2016]
Crystal structure in Pectobacterium carotovorum subsp. carotovorum: homology model based on the crystal structure of nitrile reductase from Vibrio cholerae, PDB ID 3uxv. The side chain of residue Glu89 and the main chain of Ser90 form hydrogen bonds with the ring nitrogen atoms of the substrate. The carboxylate group of Glu230 also forms hydrogen bonds with the substrate preQ0. The aromatic ring of Phe228 may form a pi-pi-stacking interaction with the aromatic ring of preQ0, while the main chain of His229coordinates the keto-functionality of the substrate [Li 2016]
Cloning in Pectobacterium carotovorum subsp. carotovorum: expression in Escherichia coli [Li 2016]
Names used in Pectobacterium carotovorum subsp. carotovorum: nitrile reductase [Li 2016]; NRed [Li 2016]; QueF [Li 2016]

Protein in Bacillus subtilis: queF (O31678) [Swairjo 2005, Mohammad 2017]; studied in [van Lanen 2005]
Natural substrates and products in Bacillus subtilis: 7-cyano-7-deazaguanine + 2 NADPH + 2 H+ -> queuine + 2 NADP+ (late step in biosynthesis of the modified tRNA nucleoside queuosine) [Swairjo 2005, van Lanen 2005]
Cofactors in Bacillus subtilis: NADPH [Swairjo 2005, van Lanen 2005]
Inhibitors (-) in Bacillus subtilis: peroxide (peroxide-induced inactivation of the wild-type enzyme is reversible with thioredoxin) [Mohammad 2017]
Variants in Bacillus subtilis: C99A (mutant does not compromise enzyme activity. Contrary to wild-type, peroxide-induced inactivation is irreversible) [Mohammad 2017]; C99S (mutant does not compromise enzyme activity. Contrary to wild-type, peroxide-induced inactivation is irreversible) [Mohammad 2017]
Subunits in Bacillus subtilis: decamer [Swairjo 2005]
Crystal structure in Bacillus subtilis: sitting-drop vapor-diffusion method, space group: P3(1)21. Unit-cell parameters: a = b = 93.52 A, c = 193.76 A [Swairjo 2005]; structure of mutant E97Q, displays an intramolecular disulfide formed between the catalytic Cys55 and a conserved Cys99 located near the active site. This structure exhibits major rearrangement of the loops responsible for substrate binding [Mohammad 2017]
Cloning in Bacillus subtilis: overproduction in Escherichia coli [van Lanen 2005]
Names used in Bacillus subtilis: 7-aminomethyl-7-carbaguanine:NADP+ oxidoreductase [Swairjo 2005]; 7-cyano-7-deazaguanine reductase [Swairjo 2005]; preQ0 reductase [Swairjo 2005]; preQ0oxidoreductase [Swairjo 2005]; QueF [Swairjo 2005, van Lanen 2005]; YkvM [Swairjo 2005]

Protein in Vibrio cholerae: queF (Q9KTK0) [Kim 2010]
Substrates and products in Vibrio cholerae: 7-cyano-7-deazaguanine + 2 NADPH + 2 H+ -> queuine + 2 NADP+ (product: queuine is 7-aminomethyl-7-deazaguanine) [Kim 2010]
Cofactors in Vibrio cholerae: NADPH [Kim 2010]
Subunits in Vibrio cholerae: homodimer (2 * 33000, gel filtration) [Kim 2010]
Molecular weight in Vibrio cholerae: 33000 Da (2 * 33000, gel filtration) [Kim 2010]; 67900 Da (gel filtration) [Kim 2010]
Crystal structure in Vibrio cholerae: hanging drop vapor diffusion method, using 0.04 M sodium dihydrogen phosphate, 0.96 M dipotassium hydrogen phosphate, and 10 mM GTP [Kim 2010]
Purification in Vibrio cholerae: Ni-NTA agarose column chromatography [Kim 2010]
Names used in Vibrio cholerae: 7-cyano-7-deazaguanine reductase [Kim 2010]; nitrile reductase [Kim 2010]; QueF [Kim 2010]

Protein in Vibrio cholerae O1: queF (Q9KTK0) [Ribeiro 2015]
Substrates and products in Vibrio cholerae O1: 7-cyano-7-carbaguanine + 2 NADPH + 2 H+ -> 7-aminomethyl-7-carbaguanine + 2 NADP+ [Ribeiro 2015]; the nitrile to amine conversion proceeds through four major stages: formation of a C-S covalent bond between the substrate and the catalytic cysteine residue to form the thioimidate intermediate, hydride transfer from NADPH to the substrate to generate the thiohemiaminal intermediate, cleavage of the C-S covalent bond to generate the imine intermediate, and second hydride transfer from NADPH to the imine intermediate to generate the final amine product. The free energy barrier for the rate-limiting step, i.e. the second hydride transfer, is20.8 kcal/mol [Ribeiro 2015]
Cofactors in Vibrio cholerae O1: NADPH [Ribeiro 2015]
Names used in Vibrio cholerae O1: NADPH-dependent 7-cyano-7-deazaguanine reductase [Ribeiro 2015]; QueF [Ribeiro 2015]

Protein in Vibrio cholerae O1 ATCC 39315: queF (Q9KTK0) [Ribeiro 2015]
Substrates and products in Vibrio cholerae O1 ATCC 39315: 7-cyano-7-carbaguanine + 2 NADPH + 2 H+ -> 7-aminomethyl-7-carbaguanine + 2 NADP+ [Ribeiro 2015]; the nitrile to amine conversion proceeds through four major stages: formation of a C-S covalent bond between the substrate and the catalytic cysteine residue to form the thioimidate intermediate, hydride transfer from NADPH to the substrate to generate the thiohemiaminal intermediate, cleavage of the C-S covalent bond to generate the imine intermediate, and second hydride transfer from NADPH to the imine intermediate to generate the final amine product. The free energy barrier for the rate-limiting step, i.e. the second hydride transfer, is20.8 kcal/mol [Ribeiro 2015]

Protein in Pectobacterium carotovorum subsp. carotovorum PCC21: queF (C6DAH4) [Li 2016]
Substrates and products in Pectobacterium carotovorum subsp. carotovorum PCC21: 7-cyano-7-carbaguanine + 2 NADPH + 2 H+ -> 7-aminomethyl-7-carbaguanine + 2 NADP+ [Li 2016]; enzyme is highly specific for substrate preQ0 [Li 2016]

Protein in Vibrio cholerae ATCC 39315: queF (Q9KTK0) [Kim 2010]
Substrates and products in Vibrio cholerae ATCC 39315: 7-cyano-7-deazaguanine + 2 NADPH + 2 H+ -> queuine + 2 NADP+ (product: queuine is 7-aminomethyl-7-deazaguanine) [Kim 2010]

Protein in Salmonella enterica subsp. enterica serovar Typhimurium: studied in [Kuchino 1976]

Protein in Bacillus subtilis 168: queF (O31678) [Mohammad 2017]

References:
[Swairjo 2005] Swairjo, M.A.; Reddy, R.R.; Lee, B.; Van Lanen, S.G.; Brown, S.; de Crecy-Lagard, V.; Iwata-Reuyl, D.; Schimmel, P. Crystallization and preliminary x-ray characterization of the nitrile reductase QueF: a queuosine-biosynthesis enzyme (2005), Acta Crystallogr. Sect. F, F61, 945-948.
[Kuchino 1976] Kuchino, Y.; Kasai, H.; Nihei, K.; Nishimura, S. Biosynthesis of the modified nucleoside Q in transfer RNA (1976), Nucleic Acids Res., 3, 393-398.
[Okada 1978] Okada, N.; Noguchi, S.; Nishimura, S.; Ohgi, T.; Goto, T.; Crain, P.F.; McCloskey, J.A. Structure determination of a nucleoside Q precursor isolated from E. coli tRNA: 7-(aminomethyl)-7-deazaguanosine (1978), Nucleic Acids Res., 5, 2289-2296.
[Noguchi 1978] Noguchi, S.; Yamaizumi, Z.; Ohgi, T.; Goto, T.; Nishimura, Y.; Hirota, Y.; Nishimura, S. Isolation of Q nucleoside precursor present in tRNA of an E. coli mutant and its characterization as 7-(cyano)-7-deazaguanosine (1978), Nucleic Acids Res., 5, 4215-4223.
[van Lanen 2005] van Lanen, S.G.; Reader, J.S.; Swairjo, M.A.; de Crecy-Lagard, V.; Lee, B.; Iwata-Reuyl, D. From cyclohydrolase to oxidoreductase: discovery of nitrile reductase activity in a common fold (2005), Proc. Natl. Acad. Sci. USA, 102, 4264-4269.
[Kim 2010] Kim, Y.; Zhou, M.; Moy, S.; Morales, J.; Cunningham, M.A.; Joachimiak, A. High-resolution structure of the nitrile reductase QueF combined with molecular simulations provide insight into enzyme mechanism (2010), J. Mol. Biol., 404, 127-137.
[Wilding 2013] Wilding, B.; Winkler, M.; Petschacher, B.; Kratzer, R.; Egger, S.; Steinkellner, G.; Lyskowski, A.; Nidetzky, B.; Gruber, K.; Klempier, N. Targeting the substrate binding site of E. coli nitrile reductase QueF by modeling, substrate and enzyme engineering (2013), Chemistry, 19, 7007-7012.
[Moeller 2013] Moeller, K.; Nguyen, G.S.; Hollmann, F.; Hanefeld, U. Expression and characterization of the nitrile reductase queF from E. coli (2013), Enzyme Microb. Technol., 52, 129-133.
[Ribeiro 2015] Ribeiro, A.; Yang, L.; Ramos, M.; Fernandes, P.; Liang, Z.; Hirao, H. Insight into enzymatic nitrile reduction QM/MM study of the catalytic mechanism of QueF nitrile reductase (2015), ACS Catal., 5, 3740-3751 .
[Mohammad 2017] Mohammad, A.; Bon Ramos, A.; Lee, B.W.; Cohen, S.W.; Kiani, M.K.; Iwata-Reuyl, D.; Stec, B.; Swairjo, M.A. Protection of the queuosine biosynthesis enzyme QueF from irreversible oxidation by a conserved intramolecular disulfide (2017), Biomolecules, 7, E30 .
[Gjonaj 2016] Gjonaj, L.; Pinkse, M.; Fernandez-Fueyo, E.; Hollmann, F.; Hanefeld, U. Substrate and cofactor binding to nitrile reductase A mass spectrometry based study (2016), Catal. Sci. Technol., 6, 7391-7397 .
[Jung 2016] Jung, J.; Czabany, T.; Wilding, B.; Klempier, N.; Nidetzky, B. Kinetic analysis and probing with substrate analogues of the reaction pathway of the nitrile reductase QueF from Escherichia coli (2016), J. Biol. Chem., 291, 25411-25426 .
[Li 2016] Li, M.; Zhou, Z.; Zhang, Z.; Yu, H.; Xu, J. Biochemical properties of a new nitrile reductase cloned from Pectobacterium carotovorum (2016), J. Mol. Catal. B, 131, 47-54 .
[Jung 2019] Jung, J.; Braun, J.; Czabany, T.; Nidetzky, B. Interplay of nucleophilic catalysis with proton transfer in the nitrile reductase QueF from Escherichia coli (2019), Catal. Sci. Technol., 9, 842-853 .
[Jung 2018] Jung, J.; Nidetzky, B. Evidence of a sequestered imine intermediate during reduction of nitrile to amine by the nitrile reductase QueF from Escherichia coli (2018), J. Biol. Chem., 293, 3720-3733 .